Ubiquinone biosynthesis in Schizosaccharomyces japonicus (strain yFS275 / FY16936) (Fission yeast)

Class: Cofactor biosynthesis

Member: Ubiquinone biosynthesis protein coq4, mitochondrial, gene coq4, UniProt B6JWE5, EC 4.1.1.130
  4-hydroxy-3-methoxy-5-(all-trans-decaprenyl)benzoate + H(+) = 2-methoxy-6-(all-trans-decaprenyl)phenol + CO2 [RHEA:81275]
  Cofactors: Zn(2+)
  Location: Mitochondrion inner membrane; Peripheral membrane protein; Matrix side
  Function: Lyase that catalyzes the C1-decarboxylation of 4-hydroxy-3-methoxy-5-(all-trans-decaprenyl)benzoic acid into 2-methoxy-6-(all-trans-decaprenyl)phenol during ubiquinone biosynthesis.
  Evidence for the pathway: by sequence model
